Pathway: L-leucine biosynthesis
Organism: Sinorhizobium medicae (strain WSM419) (Ensifer medicae)

Class: Amino-acid biosynthesis

Sub-pathway: L-leucine from 3-methyl-2-oxobutanoate
Step 2 of 4: 3-isopropylmalate dehydratase large subunit, gene leuC (Smed_3059), UniProt A6UE05, EC 4.2.1.33
  (2R,3S)-3-isopropylmalate = (2S)-2-isopropylmalate [RHEA:32287]
  Cofactors: [4Fe-4S] cluster
  Function: Catalyzes the isomerization between 2-isopropylmalate and 3-isopropylmalate, via the formation of 2-isopropylmaleate.
  Evidence for the pathway: by sequence model
Step 2 of 4: 3-isopropylmalate dehydratase small subunit, gene leuD (Smed_3028), UniProt A6UDX5, EC 4.2.1.33
  (2R,3S)-3-isopropylmalate = (2S)-2-isopropylmalate [RHEA:32287]
  Evidence for the pathway: by sequence model
